2-deoxy-D-ribose 1-phosphate degradation in Shewanella oneidensis (strain ATCC 700550 / JCM 31522 / CIP 106686 / LMG 19005 / NCIMB 14063 / MR-1)

Class: Carbohydrate degradation

Sub-pathway: D-glyceraldehyde 3-phosphate and acetaldehyde from 2-deoxy-alpha-D-ribose 1-phosphate
Step 1 of 2: Phosphopentomutase, gene deoB (SO_1219), UniProt Q8EHK2, EC 5.4.2.7
  2-deoxy-alpha-D-ribose 1-phosphate = 2-deoxy-D-ribose 5-phosphate [RHEA:27658]
  alpha-D-ribose 1-phosphate = D-ribose 5-phosphate [RHEA:18793]
  Cofactors: Mn(2+)
  Location: Cytoplasm
  Function: Isomerase that catalyzes the conversion of deoxy-ribose 1-phosphate (dRib-1-P) and ribose 1-phosphate (Rib-1-P) to deoxy-ribose 5-phosphate (dRib-5-P) and ribose 5-phosphate (Rib-5-P), respectively.
  Evidence for the pathway: by sequence model
Step 2 of 2: Deoxyribose-phosphate aldolase, gene deoC (SO_1217), UniProt Q8EHK4, EC 4.1.2.4
  2-deoxy-D-ribose 5-phosphate = D-glyceraldehyde 3-phosphate + acetaldehyde [RHEA:12821]
  Location: Cytoplasm
  Function: Catalyzes a reversible aldol reaction between acetaldehyde and D-glyceraldehyde 3-phosphate to generate 2-deoxy-D-ribose 5-phosphate.
  Evidence for the pathway: by sequence model
